Organism: Homo sapiens
Source: UniProt family, family

Members (5):
- GCK, HK1, HK2, HK3, HKDC1

Category: Hexokinase